Relations of Homo sapiens ROCR in Comparative Toxicogenomics Database, through Pathway Commons

ROCR is affected by sodium arsenite [PMID 29301061].